Reaction: 4-Hydroxypelargonic acid = gamma-nonanolactone + H2O
Mass and charge balanced.

The same reaction in each source database:
- SABIO-RK: H2O + gamma-Nonalactone = 4-Hydroxynonanoic acid

Names: 1,4-lactonase
EC numbers: 3.1.1.25 (1,4-lactonase)
Source identifiers: SABIO-RK 12228
MetaNetX MNXR131173
